LGALS4 (lectin, galactoside-binding, soluble, 4)
Signalling relations curated in SPIKE. Organism: Homo sapiens.

- Interacts with: RRAS2 (IP) [PMID 16169070]; ARPC3 (IP) [PMID 16169070]; CFTR (Y2H) [PMID 17145710]